# heparan-sulfate lyase
KEGG ortholog K19052
Symbol: hepC
EC: 4.2.2.8

Functional classification
KEGG Orthology (KO) > Not Included in Pathway or Brite > Unclassified: metabolism > Enzymes with EC numbers
Enzymes > 4. Lyases > 4.2  Carbon-oxygen lyases > 4.2.2  Acting on polysaccharides > 4.2.2.8  heparin-sulfate lyase

Cross-references
GO: 0015021
CAZy: PL12

References
Su H et al. Isolation and expression in Escherichia coli of hepB and hepC, genes coding for the glycosaminoglycan-degrading enzymes heparinase II and heparinase III, respectively, from Flavobacterium heparinum. Appl Environ Microbiol 62:2723-34 (1996) PMID:8702264
